Equation: UDP-2-acetamido-2-deoxy-alpha-D-glucuronate = UDP-2-acetamido-2-deoxy-alpha-D-galacturonate
Left side:
- UDP-2-acetamido-2-deoxy-alpha-D-glucuronate [UDP-2-acetamido-2-deoxy-α-D-glucuronate(3−)]: CHEBI:65040; formula C17H22N3O18P2, charge -3; SMILES CC(=O)N[C@H]1[C@@H](OP(=O)([O-])OP(=O)([O-])OC[C@H]2O[C@@H](n3ccc(=O)[nH]c3=O)[C@H](O)[C@@H]2O)O[C@H](C(=O)[O-])[C@@H](O)[C@@H]1O
Right side:
- UDP-2-acetamido-2-deoxy-alpha-D-galacturonate [UDP-N-acetyl-α-D-galactosaminuronate(3−)]: CHEBI:231899; formula C17H22N3O18P2, charge -3; SMILES CC(=O)N[C@H]1[C@@H](OP(=O)([O-])OP(=O)([O-])OC[C@H]2O[C@@H](n3ccc(=O)[nH]c3=O)[C@H](O)[C@@H]2O)O[C@H](C(=O)[O-])[C@H](O)[C@@H]1O
Reaction SMILES (left to right): CC(=O)N[C@H]1[C@@H](OP(=O)([O-])OP(=O)([O-])OC[C@H]2O[C@@H](N3C=CC(=O)NC3=O)[C@H](O)[C@@H]2O)O[C@H](C(=O)[O-])[C@@H](O)[C@@H]1O>>CC(=O)N[C@H]1[C@@H](OP(=O)([O-])OP(=O)([O-])OC[C@H]2O[C@@H](N3C=CC(=O)NC3=O)[C@H](O)[C@@H]2O)O[C@H](C(=O)[O-])[C@H](O)[C@@H]1O
Status: approved, chemically balanced.

Enzymes curated in Swiss-Prot (2 proteins, 2 organisms):
- Pseudomonas aeruginosa: wbpP (Q8KN66; physiological direction left-to-right; experimental; PMID:18065759)
- Salmonella typhi: wcdB (Q04973; physiological direction left-to-right; experimental; PMID:16800641)

Literature: PMID:18065759, PMID:15016816, PMID:16800641

Enzyme classification: EC 5.1.3.45, UDP-N-acetyl-alpha-D-glucosaminouronate 4-epimerase
Cross-references: KEGG R08706; MetaCyc RXN-16259
Rhea entry RHEA:81511.
